Prlh (MGI:MGI:3644668)
Organism: Mus musculus
Type: Gene Ontology causal activity model

Annotated activities:
- Prlh acts causally upstream of or within response to insulin [mutant phenotype: PMID 19033670]
- Prlh acts causally upstream of or within reduction of food intake in response to dietary excess [sequence orthology: PMID 19033670]
- Prlh acts causally upstream of or within tissue homeostasis [mutant phenotype: PMID 19033670]
- Prlh acts causally upstream of or within autonomic nervous system development [mutant phenotype: PMID 19033670]
- Prlh acts causally upstream of or within energy reserve metabolic process [mutant phenotype: PMID 19033670]
- Prlh acts causally upstream of or within response to glucose [mutant phenotype: PMID 19033670]
- Prlh acts causally upstream of or within regulation of multicellular organism growth [mutant phenotype: PMID 19033670]
- Prlh acts causally upstream of or within response to dietary excess [mutant phenotype: PMID 19033670]
- Prlh acts causally upstream of or within fat cell differentiation [mutant phenotype: PMID 19033670]
- Prlh acts causally upstream of or within response to peptide hormone [mutant phenotype: PMID 19033670]
- Prlh acts causally upstream of or within eating behavior [mutant phenotype: PMID 19033672]
- Prlh acts causally upstream of or within lipid metabolic process [mutant phenotype: PMID 19033670]
Other statements:
- Prlh (located in cytoplasm) [sequence orthology: PMID 19033670]